A KEGG ortholog group

## Functional classification
- KEGG Orthology (KO) > Brite Hierarchies > Protein families: genetic information processing > Membrane trafficking
- Membrane trafficking > Exocytosis > Tethering complex > Exocyst complex

The ortholog described above: exocyst complex component 3
KEGG ortholog K06110
Symbol: EXOC3, SEC6

## Genes in model organisms
- Homo sapiens (human): EXOC3
- Mus musculus (house mouse): Exoc3
- Drosophila melanogaster (fruit fly): Sec6
- Caenorhabditis elegans (nematode): sec-6
- Saccharomyces cerevisiae (budding yeast): SEC6
- Arabidopsis thaliana (thale cress): SEC6
- Rattus norvegicus (rat): Exoc3
- Danio rerio (zebrafish): exoc3
- Schizosaccharomyces pombe (fission yeast): sec6
- Oryza sativa japonica (Japanese rice): 9268086

## Cross-references
- TC: 1.F.2.1

## References
- Fendrych M et al. The Arabidopsis exocyst complex is involved in cytokinesis and cell plate maturation. Plant Cell 22:3053-65 (2010) doi:10.1105/tpc.110.074351
- Hsu SC et al. The exocyst complex in polarized exocytosis. Int Rev Cytol 233:243-65 (2004) doi:10.1016/S0074-7696(04)33006-8
